Kinetic measurements of one enzymatic reaction
Bacillus thuringiensis: quorum-quenching N-acyl-homoserine lactonase (EC 3.1.1.81), aiiA (A3FJ64). Source: Mechanism of the quorum-quenching lactonase (AiiA) from Bacillus thuringiensis. 2. Substrate modeling and active site mutations (PMID 18627130).
  - forward direction; cofactor Co2+

Reaction: H2O + N-(tert-Butyloxycarbonyl)-DL-homoserine lactone <-> N-(tert-Butyloxycarbonyl)-DL-homoserine (SABIO-RK)